Pathway figure: Transcriptional Reactivation of Lignin Biosynthesis for the Heterologous Production of Etoposide Aglycone in Nicotiana benthamiana
Paper: Transcriptional Reactivation of Lignin Biosynthesis for the Heterologous Production of Etoposide Aglycone in Nicotiana benthamiana. Stacie S. Kim, et al. ACS Synth Biol. 2022 Oct 21;11(10):3379-3387. PMC9594330, F1

Caption: Proposed scheme for transcriptional regulation engineering and etoposide-related heterologous products. (A) Proposed transcriptional regulation engineering to divert native metabolism for high-value heterologous product biosynthesis. The red arrow represents activation, black arrows represent the native metabolic pathway, and blue arrows represent the heterologous pathway. (B–D) Chemical structures of desired heterologous products and other N. benthamiana endogenous metabolites and metabolic products. O-Glycosylation on C7 is a synthetic modification of EA to produce etoposide, while undesired 4′-O-glycosylation (shown in panel C) results from native metabolism in N. benthamiana.
